Relations of Homo sapiens IGL in Comparative Toxicogenomics Database, through Pathway Commons
This database curates links between chemicals and genes. Its gene-to-gene pairs are inferred by rule, often only because both genes are linked to the same chemical, so the cited papers may not show a direct effect.

IGL has its state changed by ABCC1 [PMID 12018890, 23052202, 26598702]; ABCG2 [PMID 23896426, 37660740]; AQP9 [PMID 15336539, 16968895, 19100828, 23563754, 25953102, 26598702]; ATOX1 [PMID 23896426, 32278528]; ATP7A [PMID 11350187, 14985339, 15467011, 15923132, 21336677, 23345593 and 5 more]; ATP7B [PMID 16549536, 23896426, 24368744, 24522273, 32278528]; CA1 [PMID 23720494, 23896426]; CLDN3 [PMID 23053666, 23896426]; CLDN4 [PMID 23053666, 23896426]; CSF3 [PMID 22940758, 26598702]; EGF [PMID 1502195, 23896426]; ESR1 [PMID 23896426, 31689473]; GCLC [PMID 23896426]; HSPA1B [PMID 16513158, 23896426]; IFNA1 [PMID 16005709, 23896426]; IFNA13 [PMID 16005709, 23896426]; IFNG [PMID 19306086, 23896426]; IL1A [PMID 1502195, 9278552, 23896426]; IL1B [PMID 1502195, 23896426]; IL6 [PMID 16513158, 20471814, 21333594, 23896426]; LEP [PMID 10965932, 23896426]; MCOLN1 [PMID 20864526, 23896426]; MIR182 [PMID 22045813, 23896426]; MIR183 [PMID 22045813, 23896426]; MIR96 [PMID 22045813, 23896426].
IGL has its state changed by MT1A [PMID 22995156, 23896426]; MT2A [PMID 20303360, 21328412, 23896426]; MTHFR [PMID 23896426, 24583748]; NBDY [PMID 23720494, 23896426]; NGB [PMID 19154338, 23896426]; PPCDC [PMID 23720494, 23896426]; PSEN1 [PMID 21239495, 23896426]; SCO1 [PMID 21563821, 23896426]; SCO2 [PMID 21563821, 23345593, 23896426]; SELENBP1 [PMID 23720494, 23896426]; SLC11A2 [PMID 12388109, 19306086, 22562489, 23896426, 28904291]; SLC2A1 [PMID 17064664, 26598702]; SLC30A1 [PMID 18615482, 23896426]; SLC30A2 [PMID 17065149, 17126599, 17349999, 19494234, 19496757, 23896426]; SLC30A3 [PMID 17349999, 23896426]; SLC30A5 [PMID 17234632, 23896426]; SLC30A8 [PMID 16984975, 23896426]; SLC31A1 [PMID 23896426, 25594011, 32278528]; SLC31A2 [PMID 23896426, 24522273]; SLC39A1 [PMID 11301334, 12888280, 14525987, 15322118, 17126599, 23896426 and 1 more]; SLC39A14 [PMID 23896426, 28904291]; SLC39A4 [PMID 12801924, 14709598, 15322118, 17126599, 17202136, 23896426]; SLC39A6 [PMID 12839489, 17126599, 18272141, 23896426]; SLC39A8 [PMID 18390834, 22345571, 23896426, 26102734, 34822840]; SLC47A1 [PMID 23896426, 27871888].
IGL has its state changed by SLC47A2 [PMID 23896426, 27871888]; SLC8A1 [PMID 10329968, 23896426]; SMIM1 [PMID 23720494, 23896426]; TNF [PMID 7532385, 16513158, 19306086, 22345571, 23896426]; TRPM7 [PMID 23896426, 30770447, 32080757]; TRPV5 [PMID 23896426, 23968883]; TRPV6 [PMID 21146870, 23896426, 23968883].
IGL is affected by Arsenic Trioxide [PMID 26598702]; CGP 52608 [PMID 28238834]; Copper; Zinc deficiency; aflatoxin B1 [PMID 27153756]; cadmium atom; fonofos [PMID 22847954]; methotrexate [PMID 25339124]; nickel atom; parathion [PMID 22847954]; terbufos [PMID 22847954].
IGL is in a complex with RORA.